CCR4: pathway-derived functional interactions
Reactome functional interaction network. Organism: Homo sapiens.

CCR4 acts on [activation] GRK6.
CCR4 is functionally linked, without direction, to [same complex, shared input] CCL18, CCL20, CCL21, CCL26, CCL27, CCL5, CX3CL1, GNAI1, GNAI2, GNAI3, GNAT3, GNB1, GNG2.
CCR4 is functionally linked, without direction, to [same complex] GNA15, GNB3, GNG10, GNG12, GNG3, GNG4, GNG5, GNG7, GNG8.
CCR4 is inhibited by (-) [inhibition] GPSM1, GPSM3.